valactamide A biosynthetic gene cluster (FunBGCs FBGC00320)

Organism: Aspergillus terreus ATCC 20542
Core enzymes: HR-PKS, NRPS

Genes, in cluster order
- valA (AQM58285.1): polyketide synthase ValA
- valB (AQM58286.1): nonribosomal peptide synthetase ValB

References: PMID 28604695, doi:10.1038/nchembio.2408